MNXR96385: C160 transport into the mitochondria

Reaction: O-hexadecanoyl-(R)-carnitine (MNXM730425) [side 1] = O-hexadecanoyl-(R)-carnitine (MNXM730425) [side 2]
Mass and charge balanced. Transport between compartments.

The same reaction in each source database:
- BiGG C160CRNt (C160 transport into the mitochondria): L-Palmitoylcarnitine [mitochondrion] = L-Palmitoylcarnitine [cytosol]
- BiGG EX_pmtcrn_e (Exchange of L-Palmitoylcarnitine): L-Palmitoylcarnitine [model boundary] = L-Palmitoylcarnitine [extracellular]
- BiGG PMTCRNtr (Transport of L-Palmitoylcarnitine): L-Palmitoylcarnitine [cytosol] = L-Palmitoylcarnitine [extracellular]
- BiGG SK_pmtcrn_c (EX pmtcrn e): L-Palmitoylcarnitine [model boundary] = L-Palmitoylcarnitine [cytosol]
- VMH C160CRNt: L-palmitoylcarnitine [cytosol] => L-palmitoylcarnitine [mitochondrion]
- VMH C161CRNt: Hexadecenoyl carnitine [cytosol] => Hexadecenoyl carnitine [mitochondrion]
- VMH HDCECRNtr: Hexadecenoyl carnitine [extracellular] => Hexadecenoyl carnitine [cytosol]
- VMH PMTCRNtr: L-palmitoylcarnitine [extracellular] => L-palmitoylcarnitine [cytosol]
